Bergaptol (cpd00564) in ModelSEED biochemistry

formula C11H5O4, charge -1, mass 202.0; SMILES O=c1ccc2c([O-])c3ccoc3cc2o1; InChIKey GIJHDGJRTUSBJR-UHFFFAOYSA-M

Synonyms: 5-Hydroxyfuranocoumarin; 5-Hydroxypsoralen; 5-hydroxyfuranocoumarin; 5-hydroxypsoralen; 7-oxo-7H-furo[3,2-g]chromen-4-olate

KEGG C00758; MetaCyc BERGAPTOL; ChEBI 77728

Formed in:
- NADPH + O2 + Ficusin => H2O + NADP + Bergaptol (rxn24880)
Consumed in:
- S-Adenosyl-L-methionine + Bergaptol <=> S-Adenosyl-homocysteine + Bergapten (rxn02068, EC 2.1.1.69)
- Bergaptol <=> 5,8-dihydroxypsoralen (rxn28481)